MNXR132209: sucrose synthase

Reaction: GDP + sucrose + H(+) = keto-D-fructose + GDP-alpha-D-glucose
Mass and charge balanced.
Compounds:
- GDP (MNXM1103285; chebi:58189), C10H12N5O11P2, charge -3, SMILES NC1=NC2=C(N=CN2[C@@H]2O[C@H](COP(=O)([O-])OP(=O)([O-])[O-])[C@@H](O)[C@H]2O)C(=O)N1
- sucrose (MNXM1104180; chebi:17992), C12H22O11, charge 0, SMILES OC[C@H]1O[C@@](CO)(O[C@H]2O[C@H](CO)[C@@H](O)[C@H](O)[C@H]2O)[C@@H](O)[C@@H]1O
- H(+) (MNXM1; mnx:PROTON), H, charge 1, SMILES [H+]
- keto-D-fructose (MNXM1363863; chebi:48095), C6H12O6, charge 0, SMILES O=C(CO)[C@@H](O)[C@H](O)[C@H](O)CO
- GDP-alpha-D-glucose (MNXM731345; chebi:62230), C16H23N5O16P2, charge -2, SMILES NC1=NC2=C(N=CN2[C@@H]2O[C@H](COP(=O)([O-])OP(=O)([O-])O[C@H]3O[C@H](CO)[C@@H](O)[C@H](O)[C@H]3O)[C@@H](O)[C@H]2O)C(=O)N1
EC numbers: 2.4.1.13 (sucrose synthase)

The same reaction in each source database:
- SABIO-RK 13654: GDP + Sucrose = D-Fructose + GDPglucose
